ABLIM3: pathway-derived functional interactions
Reactome functional interaction network. Organism: Homo sapiens.

ABLIM3 is acted on by [expression control] FOS, PAX5.
ABLIM3 is functionally linked, without direction, to [same complex, shared input] DCC, DOCK1, FYN, NCK1, NTN1, PTK2, RAC1, SRC, TRIO.